# intracellular (part 3 of 4)
Organism: Homo sapiens
Source: UniProt_location, locational category of intercellular communication

Members (12075):
1. NAA10, NAA11, NAA15, NAA20, NAA25, NAA30, NAA35, NAA38, NAA40, NAA50, NAA60, NAA80, NAAA, NAB1, NAB2, NABP1, NABP2, NACA, NACA2, NACAD, NACC1, NACC2, NADK2, NAF1, NAGA, NAGLU, NAGPA, NAGS, NAIF1, NAMPT, NANOG, NANOGNB, NANOGP1, NANOGP8, NANOS1, NANOS2, NANOS3, NAP1L1, NAP1L2, NAP1L3, NAP1L4, NAP1L5, NAPEPLD, NAPG, NAPRT, NARF, NARS1, NARS2, NASP, NAT1
2. NAT10, NAT2, NAT8, NAT8B, NAT8L, NAV1, NAV2, NAV3, NAXD, NAXE, NBAS, NBDY, NBEA, NBEAL2, NBN, NBPF1, NBPF10, NBPF11, NBPF12, NBPF14, NBPF15, NBPF19, NBPF20, NBPF26, NBPF3, NBPF4, NBPF5P, NBPF6, NBPF7P, NBPF8, NBPF9, NBR1, NCAPD2, NCAPD3, NCAPG, NCAPG2, NCAPH, NCAPH2, NCBP1, NCBP2, NCBP3, NCCRP1, NCDN, NCEH1, NCF1, NCF1B, NCF1C, NCF2, NCF4, NCK1
3. NCK2, NCKAP1L, NCKAP5L, NCKIPSD, NCL, NCLN, NCOA1, NCOA2, NCOA3, NCOA4, NCOA5, NCOA6, NCOA7, NCOR1, NCOR2, NCS1, NCSTN, NDC1, NDC80, NDE1, NDEL1, NDFIP1, NDFIP2, NDN, NDOR1, NDRG1, NDRG2, NDRG4, NDST1, NDST2, NDST3, NDST4, NDUFA1, NDUFA10, NDUFA11, NDUFA12, NDUFA13, NDUFA2, NDUFA3, NDUFA4, NDUFA5, NDUFA6, NDUFA7, NDUFA8, NDUFA9, NDUFAB1, NDUFAF1, NDUFAF2, NDUFAF3, NDUFAF4
4. NDUFAF5, NDUFAF6, NDUFAF7, NDUFAF8, NDUFB1, NDUFB10, NDUFB11, NDUFB2, NDUFB3, NDUFB4, NDUFB5, NDUFB6, NDUFB7, NDUFB8, NDUFB9, NDUFC1, NDUFC2, NDUFC2-KCTD14, NDUFS1, NDUFS2, NDUFS3, NDUFS4, NDUFS5, NDUFS6, NDUFS7, NDUFS8, NDUFV1, NDUFV2, NDUFV3, NEB, NEBL, NECAB1, NECAB2, NECAB3, NECAP1, NECAP2, NEDD1, NEDD4, NEDD4L, NEDD8, NEDD9, NEFH, NEFL, NEFM, NEIL1, NEIL2, NEIL3, NEK1, NEK11, NEK2
5. NEK3, NEK4, NEK6, NEK7, NEK8, NEK9, NELFA, NELFB, NELFCD, NELFE, NELL1, NEMF, NEMP1, NEMP2, NENF, NEPRO, NET1, NEU1, NEU2, NEU3, NEU4, NEURL1, NEURL1B, NEURL2, NEURL3, NEURL4, NEUROD1, NEUROD2, NEUROD4, NEUROD6, NEUROG1, NEUROG2, NEUROG3, NEXMIF, NEXN, NF1, NF2, NFAT5, NFATC1, NFATC2, NFATC2IP, NFATC3, NFATC4, NFE2, NFE2L1, NFE2L2, NFE2L3, NFE4, NFIA, NFIB
6. NFIC, NFIL3, NFILZ, NFIX, NFKB1, NFKB2, NFKBIA, NFKBIB, NFKBID, NFKBIE, NFKBIL1, NFKBIZ, NFRKB, NFS1, NFU1, NFX1, NFYA, NFYB, NFYC, NGB, NGDN, NGEF, NGF, NGFR, NGLY1, NGRN, NHEJ1, NHERF1, NHERF2, NHERF4, NHLH1, NHLH2, NHLRC1, NHLRC2, NHP2, NIBAN1, NIBAN2, NICN1, NICOL1, NIF3L1, NIFK, NIN, NINL, NIP7, NIPA1, NIPA2, NIPAL1, NIPBL, NIPSNAP1, NIPSNAP2
7. NIPSNAP3A, NISCH, NIT1, NIT2, NKAP, NKAPL, NKD1, NKD2, NKIRAS1, NKIRAS2, NKRF, NKX1-1, NKX1-2, NKX2-1, NKX2-2, NKX2-3, NKX2-4, NKX2-5, NKX2-6, NKX2-8, NKX3-1, NKX3-2, NKX6-1, NKX6-2, NKX6-3, NLE1, NLK, NLN, NLRC3, NLRC4, NLRC5, NLRP1, NLRP10, NLRP12, NLRP14, NLRP2, NLRP2B, NLRP3, NLRP5, NLRP6, NLRP8, NLRP9, NLRX1, NMD3, NME1, NME2, NME3, NME4, NME5, NME7
8. NME8, NME9, NMES1, NMI, NMNAT1, NMNAT2, NMNAT3, NMRAL1, NMT1, NMT2, NNMT, NNT, NOA1, NOB1, NOBOX, NOC2L, NOC3L, NOC4L, NOCT, NOD1, NOD2, NOL10, NOL11, NOL12, NOL3, NOL4, NOL6, NOL7, NOL8, NOL9, NOLC1, NOM1, NOMO1, NOMO2, NOMO3, NONO, NOP10, NOP14, NOP16, NOP2, NOP53, NOP56, NOP58, NOPCHAP1, NOS2, NOS3, NOSIP, NOSTRIN, NOTCH1, NOTCH2
9. NOTCH2NLA, NOTCH3, NOTCH4, NOTO, NOVA1, NOVA2, NOX4, NOX5, NOXA1, NPAP1, NPAS1, NPAS2, NPAS3, NPAS4, NPAT, NPC1, NPC1L1, NPC2, NPEPPS, NPHP1, NPHP4, NPHS2, NPIPA1, NPIPB2, NPL, NPLOC4, NPM1, NPM2, NPM3, NPRL2, NPRL3, NPSR1, NPTX1, NPY, NQO1, NQO2, NR0B1, NR0B2, NR1D1, NR1D2, NR1H2, NR1H3, NR1H4, NR1I2, NR1I3, NR2C1, NR2C2, NR2C2AP, NR2E1, NR2E3
10. NR2F1, NR2F2, NR2F6, NR3C1, NR3C2, NR4A1, NR4A2, NR4A3, NR5A1, NR5A2, NR6A1, NRAS, NRBF2, NRBP1, NRBP2, NRDC, NRDE2, NREP, NRF1, NRIP1, NRIP2, NRL, NRM, NRP1, NRROS, NSA2, NSD1, NSD2, NSD3, NSDHL, NSF, NSFL1C, NSG1, NSG2, NSL1, NSMCE1, NSMCE2, NSMCE3, NSMCE4A, NSMF, NSRP1, NSUN2, NSUN3, NSUN4, NSUN5, NSUN6, NT5C, NT5C1A, NT5C1B, NT5C2
11. NT5C3A, NT5C3B, NT5DC2, NT5M, NTAN1, NTAQ1, NTHL1, NTMT1, NTMT2, NTN1, NTRK1, NTRK2, NTS, NUAK1, NUB1, NUBP1, NUBP2, NUBPL, NUCB1, NUCB2, NUCKS1, NUDC, NUDCD1, NUDCD2, NUDT1, NUDT10, NUDT11, NUDT12, NUDT13, NUDT14, NUDT16, NUDT16L1, NUDT19, NUDT21, NUDT3, NUDT4, NUDT4B, NUDT5, NUDT6, NUDT7, NUDT8, NUDT9, NUF2, NUFIP1, NUFIP2, NUGGC, NUMA1, NUMB, NUMBL, NUP107
12. NUP133, NUP153, NUP155, NUP160, NUP188, NUP205, NUP210, NUP210L, NUP214, NUP35, NUP37, NUP42, NUP43, NUP50, NUP54, NUP58, NUP62, NUP85, NUP88, NUP93, NUP98, NUPR1, NUPR2, NUS1, NUSAP1, NUTF2, NUTM1, NVL, NWD1, NXF1, NXF2B, NXF3, NXF5, NXN, NXT1, NXT2, OARD1, OAS1, OAS2, OAS3, OASL, OAT, OAZ2, OAZ3, OBI1, OBSCN, OBSL1, OCA2, OCIAD1, OCIAD2
13. OCRL, ODAD1, ODAD2, ODAD3, ODAD4, ODAM, ODF1, ODF2, ODF2L, OFD1, OGA, OGDH, OGDHL, OGFOD1, OGFR, OGG1, OGT, OIP5, OIT3, OLA1, OLAH, OLFM1, OLFM2, OLFM4, OLIG1, OLIG2, OLIG3, OMA1, OMP, ONECUT1, ONECUT2, ONECUT3, OOEP, OOSP2, OPA3, OPHN1, OPLAH, OPN1SW, OPN3, OPN4, OPRL1, OPRM1, OPTN, OR51E2, ORC1, ORC2, ORC3, ORC4, ORC5, ORC6
14. ORMDL1, ORMDL2, ORMDL3, OS9, OSBP, OSBP2, OSBPL10, OSBPL11, OSBPL1A, OSBPL2, OSBPL3, OSBPL5, OSBPL6, OSBPL7, OSBPL8, OSBPL9, OSGEP, OSGEPL1, OSR1, OSR2, OST4, OSTC, OSTF1, OSTM1, OTC, OTOF, OTP, OTUB1, OTUD3, OTUD4, OTUD5, OTUD7A, OTUD7B, OTULIN, OTULINL, OTX1, OTX2, OVGP1, OVOL1, OVOL2, OVOL3, OXA1L, OXCT1, OXCT2, OXR1, OXSM, OXSR1, P2RX4, P2RX6, P3H1
15. P3H2, P3H3, P3H4, P4HA1, P4HA2, P4HA3, P4HB, P4HTM, PA2G4, PAAT, PABIR1, PABPC1, PABPC1L, PABPC3, PABPC4, PABPC5, PABPN1, PABPN1L, PACRG, PACS1, PACS2, PACSIN1, PACSIN2, PACSIN3, PADI1, PADI2, PADI3, PADI4, PADI6, PAF1, PAFAH1B1, PAFAH1B2, PAFAH1B3, PAFAH2, PAGE4, PAGR1, PAIP1, PAIP2, PAK1, PAK1IP1, PAK2, PAK3, PAK4, PAK5, PAK6, PALB2, PALD1, PALLD, PALM3, PALMD
16. PALS1, PAM, PAM16, PAN2, PAN3, PANK1, PANK2, PANK3, PANK4, PANO1, PANX1, PANX2, PANX3, PAOX, PAPOLA, PAPOLB, PAPOLG, PAPPA-AS1, PAQR3, PAQR4, PARD3, PARD3B, PARD6A, PARD6B, PARD6G, PARG, PARK7, PARL, PARM1, PARN, PARP1, PARP10, PARP11, PARP12, PARP14, PARP15, PARP16, PARP2, PARP3, PARP4, PARP9, PARPBP, PARS2, PARVA, PARVB, PARVG, PASD1, PASK, PATE4, PATJ
17. PATL1, PATL2, PATZ1, PAWR, PAX1, PAX2, PAX3, PAX4, PAX5, PAX6, PAX7, PAX8, PAX9, PAXBP1, PAXIP1, PAXX, PBOV1, PBRM1, PBX1, PBX2, PBX3, PBX4, PBXIP1, PC, PCBD1, PCBP1, PCBP2, PCBP3, PCBP4, PCCA, PCCB, PCF11, PCGF1, PCGF2, PCGF3, PCGF5, PCGF6, PCID2, PCIF1, PCK1, PCK2, PCLAF, PCM1, PCMT1, PCMTD1, PCMTD2, PCNA, PCNP, PCNT, PCOTH
18. PCSK1, PCSK1N, PCSK2, PCSK4, PCSK6, PCSK7, PCSK9, PCTP, PCYOX1, PCYT1A, PCYT1B, PDC, PDCD10, PDCD11, PDCD1LG2, PDCD2, PDCD4, PDCD6, PDCD6IP, PDCD7, PDCL2, PDCL3, PDE10A, PDE11A, PDE12, PDE1B, PDE1C, PDE2A, PDE3A, PDE4A, PDE4B, PDE4D, PDE4DIP, PDE6D, PDE7A, PDE9A, PDF, PDGFC, PDGFRA, PDGFRB, PDHA1, PDHA2, PDHB, PDHX, PDIA2, PDIA3, PDIA4, PDIA5, PDIA6, PDIK1L
19. PDILT, PDK1, PDK2, PDK3, PDK4, PDLIM1, PDLIM2, PDLIM3, PDLIM4, PDLIM5, PDLIM7, PDP1, PDP2, PDPK1, PDPK2P, PDPR, PDRG1, PDS5A, PDS5B, PDSS1, PDSS2, PDX1, PDXK, PDXP, PDZD11, PDZD2, PDZD4, PDZD7, PDZD8, PDZRN3, PEA15, PEAK1, PEBP1, PECR, PEDS1, PEF1, PEG10, PEG3, PELI1, PELO, PELP1, PEMT, PENK, PER1, PER2, PER3, PERM1, PERP, PES1, PET100
20. PET117, PEX1, PEX10, PEX11A, PEX11B, PEX11G, PEX12, PEX13, PEX14, PEX16, PEX19, PEX2, PEX26, PEX3, PEX39, PEX5, PEX5L, PEX6, PEX7, PFAS, PFDN2, PFDN4, PFDN5, PFKL, PFKM, PFKP, PFN1, PFN2, PFN3, PFN4, PGAM5, PGAP1, PGAP2, PGAP3, PGAP4, PGAP6, PGBD3, PGBD5, PGD, PGK1, PGK2, PGLS, PGLYRP1, PGM1, PGM2, PGM2L1, PGM5, PGPEP1, PGR, PGRMC1
21. PGRMC2, PGS1, PHACTR1, PHACTR3, PHACTR4, PHAF1, PHAX, PHB1, PHB2, PHC1, PHC2, PHC3, PHETA1, PHETA2, PHF1, PHF10, PHF11, PHF12, PHF13, PHF14, PHF19, PHF2, PHF20, PHF20L1, PHF21A, PHF23, PHF5A, PHF6, PHF7, PHF8, PHIP, PHLDA1, PHLDA2, PHLDA3, PHLDB2, PHLPP1, PHLPP2, PHOX2A, PHOX2B, PHPT1, PHTF1, PHYH, PHYKPL, PI4K2A, PI4K2B, PI4KA, PI4KB, PIAS1, PIAS2, PIAS3
22. PIAS4, PIBF1, PICALM, PICK1, PID1, PIDD1, PIERCE1, PIERCE2, PIEZO1, PIF1, PIGA, PIGB, PIGBOS1, PIGC, PIGF, PIGG, PIGH, PIGK, PIGL, PIGM, PIGN, PIGO, PIGS, PIGT, PIGU, PIGV, PIGW, PIGX, PIGY, PIGZ, PIH1D1, PIK3AP1, PIK3C2A, PIK3C2B, PIK3C3, PIK3CB, PIK3CD, PIK3CG, PIK3R4, PIK3R5, PIK3R6, PIKFYVE, PIM1, PIM3, PIMREG, PIN1, PIN4, PINK1, PINX1, PIP4K2A
23. PIP4K2B, PIP4K2C, PIP4P1, PIP4P2, PIP5K1A, PIP5K1B, PIP5K1C, PIP5KL1, PIPOX, PIPSL, PIR, PISD, PITHD1, PITPNA, PITPNB, PITPNC1, PITPNM1, PITPNM2, PITPNM3, PITRM1, PITX1, PITX2, PITX3, PIWIL1, PIWIL2, PIWIL3, PIWIL4, PJA2, PJVK, PKD1, PKD2, PKD2L1, PKDCC, PKDREJ, PKHD1, PKM, PKMYT1, PKN1, PKN2, PKN3, PKNOX1, PKNOX2, PKP1, PKP2, PKP3, PKP4, PLA2G10, PLA2G12A, PLA2G15, PLA2G2A
24. PLA2G2E, PLA2G3, PLA2G4A, PLA2G4B, PLA2G4C, PLA2G4D, PLA2G4E, PLA2G4F, PLA2G5, PLA2G6, PLAA, PLAAT1, PLAAT2, PLAAT3, PLAAT5, PLAG1, PLAGL1, PLAGL2, PLBD1, PLBD2, PLCB1, PLCB3, PLCD3, PLCD4, PLCE1, PLCH1, PLCH2, PLCL1, PLCL2, PLCXD1, PLCXD2, PLCXD3, PLCZ1, PLD1, PLD3, PLD4, PLD6, PLEC, PLEK2, PLEKHA1, PLEKHA2, PLEKHA3, PLEKHA4, PLEKHA5, PLEKHA7, PLEKHA8, PLEKHB1, PLEKHB2, PLEKHF1, PLEKHF2
25. PLEKHG3, PLEKHG4B, PLEKHG5, PLEKHG6, PLEKHH2, PLEKHM1, PLEKHM2, PLEKHM3, PLEKHN1, PLEKHO1, PLIN1, PLIN3, PLIN4, PLIN5, PLK1, PLK2, PLK3, PLK4, PLK5, PLLP, PLN, PLOD1, PLOD2, PLOD3, PLPP2, PLPP3, PLPP6, PLPP7, PLRG1, PLS1, PLS3, PLSCR1, PLSCR2, PLSCR3, PLSCR4, PLTP, PLVAP, PMAIP1, PMEL, PMEPA1, PMF1, PML, PMM1, PMM2, PMP2, PMPCA, PMPCB, PMS1, PMS2, PMVK
26. PNCK, PNISR, PNKD, PNKP, PNLDC1, PNMA1, PNMA2, PNMA3, PNMA5, PNN, PNO1, PNP, PNPLA1, PNPLA2, PNPLA4, PNPLA6, PNPLA7, PNPLA8, PNPT1, PNRC1, PNRC2, POC1A, POC1B, POC5, PODN, POFUT1, POFUT2, POGK, POGLUT1, POGLUT2, POGLUT3, POGZ, POLA1, POLA2, POLB, POLD1, POLD2, POLD3, POLD4, POLDIP2, POLDIP3, POLE, POLE2, POLE3, POLE4, POLG, POLG2, POLGARF, POLH, POLI
27. POLK, POLL, POLM, POLN, POLQ, POLR1A, POLR1B, POLR1C, POLR1D, POLR1E, POLR1F, POLR1G, POLR1H, POLR2A, POLR2B, POLR2C, POLR2D, POLR2E, POLR2F, POLR2G, POLR2H, POLR2I, POLR2J, POLR2J2, POLR2J3, POLR2K, POLR2L, POLR2M, POLR3A, POLR3B, POLR3C, POLR3D, POLR3E, POLR3F, POLR3G, POLR3GL, POLR3H, POLR3K, POLRMT, POM121, POM121B, POM121C, POMGNT1, POMGNT2, POMK, POMP, POMT1, POMT2, POP1, POP4
28. POP5, POP7, POR, PORCN, POSTN, POT1, POTEF, POTEKP, POU1F1, POU2AF1, POU2AF2, POU2AF3, POU2F1, POU2F2, POU2F3, POU3F1, POU3F2, POU3F3, POU3F4, POU4F1, POU4F2, POU4F3, POU5F1, POU5F1B, POU5F2, POU6F1, POU6F2, PPA1, PPA2, PPAN, PPARA, PPARD, PPARG, PPARGC1A, PPARGC1B, PPEF2, PPFIA1, PPFIA2, PPFIA3, PPFIA4, PPFIBP1, PPHLN1, PPIA, PPIAL4A, PPIAL4C, PPIAL4D, PPIAL4E, PPIAL4F, PPIAL4G, PPIAL4H
29. PPIC, PPID, PPIE, PPIF, PPIG, PPIH, PPIL1, PPIL2, PPIL4, PPIP5K1, PPIP5K2, PPL, PPM1A, PPM1B, PPM1D, PPM1E, PPM1G, PPM1H, PPM1K, PPM1M, PPOX, PPP1CA, PPP1CB, PPP1CC, PPP1R10, PPP1R12A, PPP1R12B, PPP1R12C, PPP1R13B, PPP1R13L, PPP1R14A, PPP1R14B, PPP1R14C, PPP1R14D, PPP1R15A, PPP1R16B, PPP1R18, PPP1R1B, PPP1R1C, PPP1R21, PPP1R26, PPP1R35, PPP1R42, PPP1R7, PPP1R8, PPP1R9A, PPP1R9B, PPP2CA, PPP2CB, PPP2R1A
30. PPP2R2B, PPP2R2D, PPP2R3B, PPP2R3C, PPP2R5A, PPP2R5B, PPP2R5C, PPP2R5D, PPP2R5E, PPP3CA, PPP3CB, PPP3CC, PPP3R1, PPP3R2, PPP4C, PPP4R2, PPP4R3A, PPP4R3B, PPP4R4, PPP5C, PPP6C, PPP6R1, PPP6R2, PPP6R3, PPRC1, PPT1, PPT2, PPTC7, PPWD1, PQBP1, PRAC1, PRAC2, PRAF2, PRAG1, PRAME, PRAP1, PRC1, PRCC, PRCD, PRCP, PRDM1, PRDM10, PRDM11, PRDM12, PRDM13, PRDM14, PRDM15, PRDM16, PRDM2, PRDM4
31. PRDM5, PRDM6, PRDM7, PRDM8, PRDM9, PRDX1, PRDX2, PRDX3, PRDX4, PRDX5, PRDX6, PREB, PRELID1, PRELID3A, PREP, PREPL, PREX1, PRF1, PRG3, PRICKLE1, PRICKLE2, PRICKLE3, PRIMPOL, PRKAA1, PRKAA2, PRKACA, PRKACB, PRKAR2A, PRKAR2B, PRKCA, PRKCB, PRKCD, PRKCE, PRKCG, PRKCH, PRKCI, PRKCQ, PRKCSH, PRKCZ, PRKD1, PRKD2, PRKD3, PRKDC, PRKG1, PRKN, PRKRA, PRKRIP1, PRKX, PRM1, PRM2
32. PRM3, PRMT1, PRMT2, PRMT3, PRMT5, PRMT6, PRMT7, PRMT9, PRNP, PROC, PRODH, PROM1, PROP1, PRORP, PROSER3, PROX1, PROX2, PRP4K, PRPF18, PRPF19, PRPF3, PRPF31, PRPF38A, PRPF38B, PRPF39, PRPF4, PRPF40A, PRPF40B, PRPF6, PRPF8, PRPH, PRR11, PRR12, PRR13, PRR14, PRR19, PRR7, PRRC1, PRRC2A, PRRC2C, PRRG4, PRRT2, PRRX1, PRRX2, PRSS16, PRSS37, PRSS42P, PRSS50, PRSS55, PRSS57
33. PRTN3, PRUNE1, PRUNE2, PRX, PRXL2A, PRXL2B, PSAP, PSEN1, PSEN2, PSENEN, PSIP1, PSKH1, PSMA1, PSMA2, PSMA3, PSMA4, PSMA5, PSMA6, PSMA7, PSMA8, PSMB1, PSMB10, PSMB11, PSMB2, PSMB3, PSMB4, PSMB5, PSMB6, PSMB7, PSMB8, PSMB9, PSMC1, PSMC2, PSMC3, PSMC3IP, PSMC4, PSMC5, PSMC6, PSMD10, PSMD11, PSME3, PSME3IP1, PSME4, PSMF1, PSMG1, PSMG2, PSPC1, PSPH, PSRC1, PSTPIP1
34. PSTPIP2, PTBP1, PTBP2, PTCD1, PTCD2, PTCD3, PTCHD3, PTDSS1, PTDSS2, PTEN, PTER, PTF1A, PTGDS, PTGES, PTGES2, PTGES3, PTGFRN, PTGIS, PTGR1, PTGR2, PTGR3, PTGS1, PTGS2, PTHLH, PTK2, PTK2B, PTK6, PTMA, PTOV1, PTP4A1, PTP4A2, PTP4A3, PTPA, PTPMT1, PTPN1, PTPN11, PTPN12, PTPN13, PTPN14, PTPN18, PTPN2, PTPN20, PTPN21, PTPN22, PTPN23, PTPN3, PTPN4, PTPN5, PTPN6, PTPN7
35. PTPN9, PTPRE, PTPRH, PTPRN, PTPRN2, PTPRR, PTPRS, PTRH2, PTTG1, PTTG1IP, PTTG2, PTTG3P, PUF60, PUM1, PUM2, PUM3, PURA, PURB, PURG, PUS1, PUS10, PUS3, PUS7, PWP1, PWP2, PWWP2A, PWWP3A, PXDN, PXDNL, PXK, PXMP2, PXMP4, PXN, PXT1, PXYLP1, PYCARD, PYCR1, PYCR2, PYCR3, PYDC1, PYDC2, PYGL, PYGO1, PYGO2, PYHIN1, PYM1, PYROXD1, PYROXD2, PYURF, QARS1
36. QKI, QPCTL, QRICH1, QRICH2, QRSL1, QSER1, QSOX1, QSOX2, QTRT1, QTRT2, R3HDM2, R3HDM4, RAB10, RAB11A, RAB11B, RAB11FIP1, RAB11FIP2, RAB11FIP3, RAB11FIP4, RAB11FIP5, RAB12, RAB13, RAB14, RAB17, RAB18, RAB1A, RAB1B, RAB1C, RAB20, RAB21, RAB22A, RAB23, RAB24, RAB25, RAB26, RAB27A, RAB27B, RAB28, RAB29, RAB2A, RAB2B, RAB30, RAB31, RAB32, RAB33B, RAB34, RAB35, RAB36, RAB37, RAB38
37. RAB39A, RAB39B, RAB3A, RAB3B, RAB3GAP1, RAB3GAP2, RAB3IP, RAB40AL, RAB40B, RAB40C, RAB41, RAB43, RAB4A, RAB4B, RAB5A, RAB5B, RAB5C, RAB5IF, RAB6A, RAB6B, RAB6C, RAB7A, RAB7B, RAB8A, RAB8B, RAB9A, RAB9B, RABAC1, RABEP1, RABEP2, RABEPK, RABGAP1, RABGAP1L, RABGEF1, RABL2B, RABL6, RAC1, RAC2, RAC3, RACGAP1, RACK1, RAD1, RAD17, RAD18, RAD21, RAD21L1, RAD23A, RAD23B, RAD50, RAD51
38. RAD51AP1, RAD51B, RAD51C, RAD51D, RAD52, RAD54B, RAD54L, RAD54L2, RAD9A, RADX, RAE1, RAET1G, RAET1L, RAF1, RAG1, RAG2, RAI1, RAI14, RALA, RALBP1, RALGAPA1, RALGAPA2, RALGDS, RALGPS1, RALGPS2, RALY, RAMAC, RAMACL, RAN, RANBP10, RANBP17, RANBP2, RANBP3, RANBP3L, RANBP6, RANBP9, RANGAP1, RANGRF, RAP1A, RAP1B, RAP1BL, RAP1GAP, RAP1GAP2, RAP1GDS1, RAP2A, RAP2B, RAP2C, RAPGEF1, RAPGEF2, RAPGEF3
39. RAPGEF4, RAPGEF5, RAPGEF6, RAPH1, RAPSN, RARA, RARB, RARG, RARS1, RARS2, RASA1, RASA2, RASA4, RASA4B, RASAL3, RASD1, RASEF, RASGEF1B, RASGRF2, RASGRP1, RASGRP2, RASGRP4, RASIP1, RASL10A, RASL11A, RASSF1, RASSF10, RASSF2, RASSF3, RASSF5, RASSF7, RASSF9, RAVER1, RAVER2, RAX, RAX2, RB1, RB1CC1, RBAK, RBBP4, RBBP5, RBBP6, RBBP7, RBBP8, RBFA, RBFOX1, RBFOX2, RBFOX3, RBIS, RBKS
40. RBL1, RBL2, RBM10, RBM11, RBM12, RBM14, RBM15, RBM15B, RBM17, RBM19, RBM20, RBM22, RBM23, RBM24, RBM25, RBM27, RBM28, RBM3, RBM33, RBM34, RBM38, RBM39, RBM4, RBM42, RBM44, RBM45, RBM46, RBM47, RBM4B, RBM5, RBM6, RBM7, RBM8A, RBMS1, RBMS2, RBMS3, RBMX, RBMX2, RBMXL1, RBMXL2, RBMY1A1, RBMY1B, RBMY1C, RBMY1D, RBMY1E, RBMY1F, RBP1, RBP2, RBP5, RBP7
41. RBPJ, RBPJL, RBPMS, RBPMS2, RBSN, RBX1, RC3H1, RC3H2, RCBTB1, RCBTB2, RCC1, RCC1L, RCC2, RCCD1, RCE1, RCHY1, RCL1, RCN1, RCN2, RCN3, RCOR1, RCOR2, RCOR3, RCVRN, RD3, RDH10, RDH11, RDH12, RDH13, RDH16, RDH5, RDM1, RDX, REC114, REC8, RECQL, RECQL4, RECQL5, REDIC1, REEP1, REEP3, REEP4, REEP5, REEP6, REG3G, REL, RELA, RELB, RELCH, RELT
42. REP15, REPIN1, REPS2, RER1, RERE, RERG, RESF1, RESP18, REST, RET, RETREG1, RETREG2, RETREG3, RETSAT, REV1, REV3L, REXO1, REXO1L1P, REXO2, REXO4, RFC1, RFC2, RFC3, RFC4, RFC5, RFFL, RFK, RFLNA, RFLNB, RFNG, RFPL1, RFPL3, RFPL4A, RFT1, RFTN1, RFWD3, RFX1, RFX2, RFX3, RFX4, RFX5, RFX6, RFX7, RFX8, RFXANK, RFXAP, RGCC, RGL4, RGN, RGP1
43. RGPD6, RGS1, RGS10, RGS12, RGS14, RGS17, RGS18, RGS2, RGS20, RGS22, RGS3, RGS5, RGS6, RGS7, RGS7BP, RGS8, RHBDD1, RHBDD2, RHBDF1, RHBDF2, RHEB, RHEBL1, RHNO1, RHOA, RHOB, RHOBTB3, RHOD, RHOF, RHOH, RHOQ, RHOT1, RHOT2, RHOU, RHOV, RHOXF1, RHOXF2, RHOXF2B, RHPN2, RIBC1, RIBC2, RIC1, RIC3, RIC8A, RIC8B, RICTOR, RIDA, RIF1, RIGI, RILP, RILPL1
44. RILPL2, RIMBP3, RIMBP3B, RIMBP3C, RIMKLA, RIMKLB, RIMOC1, RIN1, RIN2, RIN3, RING1, RINL, RINT1, RIOK1, RIOK2, RIOK3, RIOX1, RIOX2, RIPK1, RIPK2, RIPK3, RIPK4, RIPOR1, RIPOR2, RIPPLY1, RIPPLY2, RIPPLY3, RIT2, RITA1, RLBP1, RLF, RLIM, RMC1, RMDN1, RMDN2, RMDN3, RMI1, RMI2, RMND1, RMND5A, RMND5B, RNASE2, RNASE6, RNASEH1, RNASEH2A, RNASEH2B, RNASEH2C, RNASEK, RNASEL, RNASET2
45. RND1, RND2, RND3, RNF10, RNF103, RNF11, RNF111, RNF112, RNF113A, RNF114, RNF115, RNF121, RNF122, RNF123, RNF125, RNF126, RNF128, RNF13, RNF130, RNF133, RNF135, RNF138, RNF139, RNF14, RNF144A, RNF144B, RNF145, RNF146, RNF151, RNF152, RNF157, RNF166, RNF167, RNF168, RNF169, RNF17, RNF170, RNF180, RNF182, RNF183, RNF185, RNF186, RNF187, RNF19A, RNF19B, RNF2, RNF20, RNF207, RNF212, RNF212B
46. RNF213, RNF216, RNF217, RNF220, RNF24, RNF25, RNF26, RNF31, RNF32, RNF32-DT, RNF34, RNF38, RNF39, RNF4, RNF40, RNF43, RNF5, RNF6, RNF7, RNF8, RNFT1, RNGTT, RNH1, RNMT, RNPC3, RNPS1, RO60, ROBO1, ROCK1, ROCK2, ROGDI, ROMO1, RORA, RORB, RORC, RP1, RP1L1, RP9, RPA1, RPA2, RPA3, RPA4, RPAIN, RPAP1, RPAP2, RPE65, RPF1, RPF2, RPGR, RPGRIP1L
47. RPH3A, RPH3AL, RPL10, RPL10A, RPL10L, RPL11, RPL12, RPL13, RPL13A, RPL14, RPL15, RPL17, RPL18, RPL18A, RPL19, RPL21, RPL22, RPL23, RPL23A, RPL24, RPL26, RPL27, RPL27A, RPL28, RPL29, RPL3, RPL30, RPL31, RPL32, RPL34, RPL35, RPL35A, RPL36, RPL36A, RPL36AL, RPL37, RPL37A, RPL38, RPL39, RPL39L, RPL4, RPL41, RPL5, RPL6, RPL7, RPL7A, RPL8, RPL9P8, RPLP0, RPN1
48. RPN2, RPP14, RPP21, RPP25, RPP25L, RPP30, RPP38, RPP40, RPRD1A, RPRD1B, RPRM, RPS10, RPS11, RPS12, RPS13, RPS14, RPS15, RPS15A, RPS16, RPS17, RPS18, RPS19, RPS19BP1, RPS2, RPS20, RPS21, RPS23, RPS24, RPS25, RPS26, RPS27, RPS27A, RPS28, RPS29, RPS3, RPS3A, RPS4X, RPS5, RPS6, RPS6KA1, RPS6KA2, RPS6KA3, RPS6KA4, RPS6KA5, RPS6KA6, RPS6KB1, RPS6KB2, RPS6KC1, RPS7, RPS8
49. RPS9, RPSA, RPSA2, RPTOR, RPUSD3, RPUSD4, RRAGA, RRAGB, RRAGC, RRAGD, RRAS2, RRBP1, RREB1, RRM1, RRM2, RRM2B, RRN3, RRP1, RRP12, RRP1B, RRP36, RRP7A, RRP8, RRP9, RRS1, RSAD1, RSAD2, RSBN1, RSBN1L, RSC1A1, RSF1, RSL1D1, RSL24D1, RSPH1, RSPH10B, RSPH10B2, RSPH14, RSPH3, RSPH4A, RSPH6A, RSPH9, RSPO1, RSRC1, RSRP1, RTCA, RTCB, RTEL1, RTF1, RTF2, RTL10
50. RTL3, RTN1, RTN2, RTN3, RTN4, RTN4IP1, RTN4R, RTN4RL1, RTN4RL2, RTP4, RTRAF, RTTN, RUBCN, RUBCNL, RUFY1, RUFY2, RUFY3, RUFY4, RUNX1, RUNX1T1, RUNX2, RUNX3, RUSC1, RUSC2, RUVBL1, RUVBL2, RWDD3, RXRA, RXRB, RXRG, RXYLT1, RYBP, RYK, RYR1, RYR2, RYR3, S100A1, S100A11, S100A12, S100A13, S100A14, S100A16, S100A3, S100A4, S100A6, S100A7, S100A7A, S100A8, S100A9, S100B
51. S100P, S100PBP, S1PR1, SAAL1, SAC3D1, SACM1L, SACS, SAE1, SAFB, SAFB2, SAGE1, SALL1, SALL2, SALL3, SALL4, SAMD1, SAMD11, SAMD4A, SAMD4B, SAMD5, SAMD7, SAMD8, SAMD9, SAMD9L, SAMHD1, SAMM50, SAMSN1, SAP130, SAP18, SAP25, SAP30, SAP30BP, SAP30L, SAPCD2, SAR1A, SAR1B, SARAF, SARDH, SARG, SARM1, SARNP, SARS1, SARS2, SART1, SART3, SASH1, SASS6, SAT1, SAT2, SATB1
52. SATB2, SAV1, SAXO1, SAXO4, SAYSD1, SBDS, SBF1, SBF2, SBK1, SBNO1, SC5D, SCAF1, SCAF11, SCAF4, SCAF8, SCAI, SCAMP1, SCAMP2, SCAMP5, SCAND1, SCAND2P, SCAND3, SCAP, SCAPER, SCARA3, SCARB2, SCD, SCD5, SCEL, SCFD1, SCG3, SCGN, SCHIP1, SCIMP, SCIN, SCLT1, SCLY, SCMH1, SCML1, SCML2, SCML4, SCN1B, SCN5A, SCNM1, SCNN1A, SCNN1B, SCO1, SCO2, SCOC, SCP2
53. SCRIB, SCRN1, SCRT1, SCRT2, SCX, SCYL1, SCYL2, SCYL3, SDAD1, SDCBP, SDCBP2, SDCCAG8, SDE2, SDF2L1, SDF4, SDHA, SDHAF1, SDHAF2, SDHAF3, SDHAF4, SDHB, SDHC, SDHD, SDR16C5, SDR9C7, SDS, SEBOX, SEC11A, SEC11C, SEC13, SEC14L1, SEC14L2, SEC16A, SEC16B, SEC22A, SEC22B, SEC22C, SEC23A, SEC23B, SEC23IP, SEC24A, SEC24B, SEC24C, SEC24D, SEC31A, SEC31B, SEC61A1, SEC61A2, SEC61B, SEC61G
54. SEC62, SEC63, SECISBP2, SEH1L, SEL1L, SEL1L2, SELENBP1, SELENOF, SELENOI, SELENOK, SELENOM, SELENON, SELENOO, SELENOS, SELENOT, SELENOW, SEM1, SEMA3B, SEMA4C, SEMA4F, SEMA6D, SENP1, SENP2, SENP3, SENP5, SENP6, SENP7, SEPHS1, SEPSECS, SEPTIN1, SEPTIN10, SEPTIN11, SEPTIN12, SEPTIN14, SEPTIN2, SEPTIN3, SEPTIN4, SEPTIN5, SEPTIN6, SEPTIN7, SEPTIN8, SEPTIN9, SERAC1, SERBP1, SERF1A, SERGEF, SERHL2, SERINC1, SERINC3, SERINC5
55. SERP1, SERP2, SERPINA1, SERPINA2, SERPINA9, SERPINB1, SERPINB10, SERPINB11, SERPINB12, SERPINB13, SERPINB2, SERPINB3, SERPINB4, SERPINB6, SERPINB7, SERPINB8, SERPINB9, SERPINF1, SERPINH1, SERPINI1, SERTAD2, SERTAD3, SESN1, SESN2, SESN3, SET, SETBP1, SETD1A, SETD1B, SETD2, SETD3, SETD4, SETD5, SETD6, SETD7, SETDB1, SETDB2, SETMAR, SETSIP, SETX, SEZ6L, SEZ6L2, SF1, SF3A1, SF3A2, SF3A3, SF3B1, SF3B2, SF3B3, SF3B4
56. SF3B5, SF3B6, SFI1, SFMBT1, SFMBT2, SFN, SFPQ, SFR1, SFSWAP, SFTA2, SFTA3, SFXN1, SFXN2, SFXN3, SFXN4, SFXN5, SGCA, SGCB, SGCD, SGCE, SGCG, SGCZ, SGF29, SGK1, SGK2, SGK3, SGMS1, SGMS2, SGO1, SGO2, SGPL1, SGPP1, SGPP2, SGSH, SGSM1, SGSM2, SGSM3, SGTA, SH2B1, SH2B2, SH2D1A, SH2D2A, SH2D3C, SH2D4A, SH3BGRL, SH3BGRL2, SH3BGRL3, SH3BP1, SH3BP4, SH3BP5
57. SH3D19, SH3GL1, SH3GL2, SH3GL3, SH3GLB1, SH3GLB2, SH3KBP1, SH3PXD2A, SH3PXD2B, SH3RF1, SH3RF2, SHANK1, SHANK2, SHANK3, SHARPIN, SHB, SHC1, SHCBP1, SHCBP1L, SHFL, SHH, SHISA2, SHISA3, SHISA5, SHKBP1, SHLD1, SHLD2, SHLD3, SHMT1, SHMT2, SHOC1, SHOC2, SHOX, SHOX2, SHPK, SHQ1, SHROOM1, SHROOM2, SHROOM3, SHROOM4, SHTN1, SIAE, SIAH1, SIAH2, SIAH3, SIDT2, SIGMAR1, SIK1, SIK2, SIK3
58. SIKE1, SIL1, SIM1, SIM2, SIMC1, SIN3A, SIN3B, SINHCAF, SIPA1, SIPA1L1, SIRT1, SIRT2, SIRT3, SIRT4, SIRT5, SIRT6, SIRT7, SIVA1, SIX1, SIX2, SIX3, SIX4, SIX5, SIX6, SIX6OS1, SKA1, SKA2, SKA3, SKAP1, SKAP2, SKI, SKIC2, SKIC3, SKIC8, SKOR1, SKOR2, SKP2, SLA, SLA2, SLAIN1, SLAIN2, SLBP, SLC10A7, SLC11A1, SLC11A2, SLC12A9, SLC15A2, SLC15A3, SLC15A4, SLC16A11
59. SLC16A13, SLC16A7, SLC17A3, SLC17A5, SLC17A6, SLC17A7, SLC17A8, SLC17A9, SLC18A1, SLC18A2, SLC18A3, SLC18B1, SLC1A1, SLC1A4, SLC1A5, SLC22A14, SLC22A3, SLC22A4, SLC24A4, SLC24A5, SLC25A1, SLC25A10, SLC25A11, SLC25A12, SLC25A13, SLC25A14, SLC25A15, SLC25A16, SLC25A17, SLC25A18, SLC25A19, SLC25A2, SLC25A20, SLC25A21, SLC25A22, SLC25A23, SLC25A24, SLC25A25, SLC25A26, SLC25A27, SLC25A28, SLC25A29, SLC25A3, SLC25A30, SLC25A31, SLC25A32, SLC25A33, SLC25A34, SLC25A35, SLC25A36
60. SLC25A37, SLC25A38, SLC25A39, SLC25A4, SLC25A40, SLC25A41, SLC25A42, SLC25A43, SLC25A44, SLC25A45, SLC25A46, SLC25A47, SLC25A48, SLC25A5, SLC25A51, SLC25A52, SLC25A53, SLC25A6, SLC26A11, SLC26A6, SLC26A7, SLC26A9, SLC27A1, SLC27A2, SLC27A3, SLC27A4, SLC27A5, SLC28A3, SLC29A3, SLC2A1, SLC2A10, SLC2A12, SLC2A3, SLC2A4, SLC2A4RG, SLC2A6, SLC2A8, SLC30A1, SLC30A10, SLC30A2, SLC30A3, SLC30A4, SLC30A5, SLC30A6, SLC30A7, SLC30A8, SLC30A9, SLC31A1, SLC31A2, SLC32A1
61. SLC33A1, SLC35A1, SLC35A2, SLC35A3, SLC35A4, SLC35A5, SLC35B1, SLC35B2, SLC35B3, SLC35B4, SLC35C1, SLC35C2, SLC35D1, SLC35D2, SLC35D3, SLC35F1, SLC35F6, SLC35G1, SLC35G2, SLC36A1, SLC36A2, SLC36A4, SLC37A1, SLC37A2, SLC37A3, SLC37A4, SLC38A7, SLC38A8, SLC38A9, SLC39A1, SLC39A11, SLC39A13, SLC39A14, SLC39A4, SLC39A7, SLC39A8, SLC39A9, SLC3A2, SLC41A3, SLC43A1, SLC44A1, SLC44A2, SLC45A2, SLC46A1, SLC46A2, SLC46A3, SLC48A1, SLC49A4, SLC4A10, SLC4A1AP